EC 5.3.3.7: aconitate Delta-isomerase

Reaction catalysed:
- trans-aconitate = cis-aconitate
Other names: aconitate isomerase
Comments:
- cis-Aconitate is used to designate the isomer (Z)-prop-1-ene-1,2,3-tricarboxylate.
- This isomerization could take place either in a direct cis-trans interconversion or by an allylic rearrangement; the enzyme has been shown to catalyze the latter change.
Class: Isomerases (EC 5.-.-.-) > Intramolecular oxidoreductases (EC 5.3.-.-) > Transposing C=C bonds (EC 5.3.3.-)
Rhea reactions: trans-aconitate = cis-aconitate (RHEA:17265)

Swiss-Prot proteins (2 in 2 organisms):
- Acinetobacter baylyi (strain ATCC 33305 / BD413 / ADP1): pacI (Q6FC18)
- Pseudomonas sp: ais (A0A0A1H8I4)
